Ubiquinone biosynthesis in Pongo abelii (Sumatran orangutan) (Pongo pygmaeus abelii)

Class: Cofactor biosynthesis

Member: 2-methoxy-6-polyprenyl-1,4-benzoquinol methylase, mitochondrial, gene COQ5, UniProt Q5RBK6, EC 2.1.1.201
  2-methoxy-6-(all-trans-decaprenyl)benzene-1,4-diol + S-adenosyl-L-methionine = 5-methoxy-2-methyl-3-(all-trans-decaprenyl)benzene-1,4-diol + S-adenosyl-L-homocysteine + H(+) [RHEA:44764]
  Location: Mitochondrion inner membrane; Peripheral membrane protein; Matrix side
  Function: Methyltransferase required for the conversion of 2-decaprenyl-6-methoxy-1,4-benzoquinol (DDMQH2) to 2-decaprenyl-3-methyl-6-methoxy-1,4-benzoquinol (DMQH2).
  Evidence for the pathway: by sequence model
